Text mining of the figure suggests these Homo sapiens genes: CGA, ARC, NPY

Caption: Brain pathways mediating ghrelin's effects on food motivation. The main pathway involved in food motivation is the midbrain DA projection from the VTA to the NAcc. Ghrelin appears to activate this pathway directly at the level of the VTA, which in turn gives a potential mechanism for ghrelin to promote food intake even when homeostatic hypothalamic centers such as the ARC or lateral hypothalamic area (LHA) indicate a state of satiety. Ghrelin also affects food motivation indirectly by activating an afferent pathway. At the level of the VTA, opioid signaling (but not NPY signaling) is required for ghrelin's effects on food motivation.
Paper: Physiological Effect of Ghrelin on Body Systems. Yonas Akalu, et al. Int J Endocrinol. 2020;2020:1385138. PMC7267865, F6
Pathway figure: Brain pathways mediating ghrelin's effects on food motivation
